superpathway of heme biosynthesis from glycine (PWY-5920)

Organism: Pseudomonas aeruginosa PAO1
Source: PAMDB

Proteins
Delta-aminolevulinic acid dehydratase (hemB, PA5243); Porphobilinogen deaminase (hemC, PA5260); Uroporphyrinogen-III synthase (hemD, PA5259); Uroporphyrinogen decarboxylase (hemE, PA5034); Ferrochelatase (hemH, PA4655); Coproporphyrinogen-III oxidase, aerobic (hemF, PA0024); Oxygen-independent coproporphyrinogen-III oxidase (hemN, PA1546); Oxygen-independent coproporphyrinogen-III oxidase-like protein yggW (yggW, PA0386)

Metabolites
protoheme+IX; oxygen; protoporphyrinogen+IX; protoporphyrin+IX; hydrogen+peroxide; coproporphyrinogen+III; uroporphyrinogen-III; ammonium; hydroxymethylbilane; H2O; porphobilinogen; succinyl-CoA; glycine; H+; CO2; coenzyme+A; 5-amino-levulinate